Regulon: PA0149 regulon
Species: Pseudomonas aeruginosa PAO1
Database: Abasy Atlas
Regulator gene: ECF subfamily sigma-70 factor

Targets (1):
- PA2384, hypothetical protein: strong evidence
